Functional roles, each with the reactions it catalyses.

Serine hydroxymethyltransferase (EC 2.1.2.1)
  rxn00692: H2O + Glycine + 5-10-Methylenetetrahydrofolate <=> L-Serine + Tetrahydrofolate
Uracil phosphoribosyltransferase (EC 2.4.2.9)
  rxn00711: PPi + UMP <=> Uracil + PRPP
Ribose 5-phosphate isomerase B (EC 5.3.1.6)
  rxn00777: ribose-5-phosphate <=> D-Ribulose5-phosphate

Name of this SEED subsystem: LMPTP YwlE cluster
Class: Clustering-based subsystems